Organism: Levilactobacillus brevis (Lactobacillus brevis)

Member: Glutamate racemase, gene murI, UniProt P48797, EC 5.1.1.3
  L-glutamate = D-glutamate [RHEA:12813]
  Function: Provides the (R)-glutamate required for cell wall biosynthesis.
  Evidence for the pathway: by sequence model

Pathway: peptidoglycan biosynthesis (cell wall biogenesis) in Levilactobacillus brevis (Lactobacillus brevis).
